Relations of Homo sapiens D-glucopyranose 6-phosphate(2-) in Recon X, through Pathway Commons
Pathway Commons derived these pairs by rule from the database's reactions. Any PMIDs belong to those reactions, and may not test the pair.

D-glucopyranose 6-phosphate(2-) is produced from 6-O-phosphonato-D-glucono-1,5-lactone(2-) [PMID 2156506, 10349511, 12831846]; D-fructose 6-phosphate(2-) [PMID 2241164, 8530082, 19064002]; D-glucopyranose [PMID 7061426, 7150652, 8384451, 8717435, 11946414, 16906315]; ITP(3-) [PMID 7061426, 7150652, 8717435, 16906315]; alpha-D-glucose 1-phosphate(2-) [PMID 4829444]; carbamoyl phosphate(2-) [PMID 8384451, 11946414]; dATP(4-) [PMID 7061426, 7150652, 8717435, 16906315].
D-glucopyranose 6-phosphate(2-) is used to produce 1D-myo-inositol 1-phosphate(2-) [PMID 12941308]; 6-O-phosphonato-D-glucono-1,5-lactone(2-) [PMID 2156506, 4382012, 10349511, 12831846, 13575411]; D-fructose 6-phosphate(2-) [PMID 2241164, 8530082, 19064002]; D-glucopyranose [PMID 8211187, 8407995, 9497333, 10078553, 11297555, 12370122 and 3 more]; alpha-D-glucose 1-phosphate(2-) [PMID 4829444].